Proposed model for the signaling pathway mediating NFKB activation induced by C-type lectin receptors
Tumor Necrosis Factor Receptor-associated Factor 6 (TRAF6) and TGFβ-activated Kinase 1 (TAK1) Play Essential Roles in the C-type Lectin Receptor Signaling in Response to Candida albicans Infection. Sara Gorjestani, et al. J Biol Chem. 2012 Dec 28;287(53):44143-44150. PMC3531730, FIGURE 6

Proposed model for the signaling pathway mediating NF-κB activation induced by C-type lectin receptors. In macrophages, recognition of C. albicans by CLRs leads to the phosphorlation of Syk and subsequently activates phospholipase C (PLC) γ2. Activated PKCδ can phosphorylate CARD9, which, may lead to the recruitment of BCL10-TRAF6-TAK1. TAK1 induces the phosphorylation of IKKα/β, whereas TRAF6 leads to the ubiquitination of Nemo. The combination of Nemo ubiquitination and IKKα/β phosphorylation can lead to the degradation of IκBα and subsequent NF-κB activation. Ub, ubiquitin.

Candidate Homo sapiens genes, from OCR of the figure and alias matching: SYK, PLCG2, CARD9, TRAF6, BCL10, MALT1
